Possible Homo sapiens genes, matched automatically to the figure's text: MECR, MAPK10, MAPK11, MAPK3, HBS1L, MAP2K1, MAPK1, SLC31A1, MAPK8, MAP2K2, FHL1, MAPK13, MAPK9, MAPK14, MAPK12

Caption: Model of role of AgNO3 in primary, linear and suggested secondary, lateral ethylene signaling pathway. Secondary ethylene pathway (responsible for transduction of signal of S deficit) is presented on the left, primary on the right. The most speculative parts of pathway (including 3 distinct possibilities of signal transduction from ethylene receptors to EIL3 (also known as SLIM1) is light gray. AHP1 (histidine-containing phosphotransmitter1), ARR2 (2-component response regulator ARR2), MAPK (mitogen-activated protein kinase), MEK also known as MAPKK (MAPK kinase).
Paper: Ethylene signaling pathway is not linear, however its lateral part is responsible for sensing and signaling of sulfur status in plants. Grzegorz Moniuszko. Plant Signal Behav. 2015 Nov;10(11):e1067742. PMC4883965, Figure 3
Pathway figure: Role of AgNO3 in primary, linear and suggested secondary, lateral ethylene signaling pathway
